Ipconazole: biotransformation pathway (enviPath, EAWAG-SOIL)

The route and rate of degradation of ipconazole was investigated in a single soil with two appropriate radiolabelling positions (triazole and benzyl methylene positions). In addition, a rate of degradation study with a single radiolabelling position (triazole position) provided further appropriate route of degradation information in an additional three soils. A standard aerobic degradation study under non-sterile laboratory conditions at 20°C and pF2 led to ipconazole degrading to approximately 50% of its starting concentration after 230 days. Aerobic degradation led to the formation of a number of minor metabolites, none of which exceeded 5% AR at any sampling time. There was no difference in metabolites between the two different radiolabelling positions. The rate of degradation study using the triazole labelling position confirmed that there were no metabolites formed at or greater than 5% AR at any time. However, it was noted that quantification of metabolite KNF-317-M-1, which occurred in a chromatographic region called T4, had been found to be difficult due to generally low levels of this region, which was found to consist of at least 3 separate components. Quantification was only presented from a few sample times. However, the RMS considers that the zone T4 in general was not seen at levels which would trigger a groundwater assessment. Metabolites T3 and KNF-317-M-1 on some soils were seen to be increasing in concentration at the end of the studies at 20°C (max. T3 1.6% AR; max KNF-317-M-1 2.8%); in addition, KNF-317-M-11 was also seen to be increasing at the end of the study at 10°C (3.9% AR at the end of 10°C study, but had been as high as 4.7% AR in incubations at 20°C but declining at end). The RMS view of this is that the final concentrations of these metabolites were very low, certainly below 5%, and that these metabolites do not need to be assessed for groundwater contamination. It should be noted that in the tested soils, whilst the a.s. did not degrade below 50% at study end, metabolites were generally below 2.5% at study end and, in the RMS view, unlikely to exceed 5% over longer durations. However, it is recognised that due to the difference in persistence between lab and field studies, the route of degradation may not be fully defined. The RMS has found evidence from at least one Annex I listed substance of a similar situation, this being for metconazole, where degradation was slow in the laboratory studies, with no metabolites triggering further assessment, but demonstrating faster dissipation under field conditions. CO2 was found at a maximum of 4.3% AR at 120-122 days with the triazole label and 9.8% at 122 days with the benzyl methylene label, indicating potentially greater mineralisation of that carbon atom. However, mineralisation is still very low, indicative of the slow degradation under standard laboratory conditions. Unextracted residues at 120-122 days ranged between 14.2 33.2% AR; with little difference between the two radiolabelling positions. These unextracted residues were then further characterised for one of the soil types studied; a maximum of 3.7% AR was recovered in the fulvic acid fraction, 5.7% AR in the humic acid fraction and 5.4% AR remained as residue in the humin fraction.